triphenylene
Danio rerio, Comparative Toxicogenomics Database, MeSH C009590

Effects on cell and tissue processes:
- [triphenylene affects larval behavior] which affects chemosensory behavior (PMID 29094189)
- triphenylene affects larval behavior (PMID 29094189)
- [triphenylene affects larval behavior] which affects optomotor response (PMID 29094189)
